MNXR143841: RXN-13016.c

Reaction: CO2 (MNXM13) + 4-Methylthiobutanaldoxime (MNXM722851) + H2O (WATER) = H(+) (MNXM1) + N,N-dihydroxyhomomethionine (MNXM97576)
Mass and charge balanced.
Compounds:
- CO2 (MNXM13; chebi:16526), CO2, charge 0, SMILES O=C=O
- 4-Methylthiobutanaldoxime (MNXM722851; keggC:C17241), C5H11NOS, charge 0, SMILES CSCCC/C=N/O
- H2O (WATER; mnx:WATER), H2O, charge 0, SMILES [H]O[H]
- H(+) (MNXM1; mnx:PROTON), H, charge 1, SMILES [H+]
- N,N-dihydroxyhomomethionine (MNXM97576; metacycM:CPD-14046), C6H12NO4S, charge -1, SMILES CSCCC[C@@H](C(=O)[O-])N(O)O
EC numbers: 1.14.13.-

The same reaction in each source database:
- MetaCyc RXN-13016: N,N-dihydroxyhomomethionine + H+ = (E)-4-(methylsulfanyl)butanal oxime + H2O + CO2
- ModelSEED rxn23318 (RXN-13016.c): H+ + N,N-dihydroxyhomomethionine = H2O + CO2 + 4-Methylthiobutanaldoxime
